Organism: Rhodospirillum rubrum (strain ATCC 11170 / ATH 1.1.1 / DSM 467 / LMG 4362 / NCIMB 8255 / S1)

Member: 3-demethoxyubiquinol 3-hydroxylase, gene coq7 (Rru_A3498), UniProt Q2RNK3, EC 1.14.99.60
  a 5-methoxy-2-methyl-3-(all-trans-polyprenyl)benzene-1,4-diol + AH2 + O2 = a 3-demethylubiquinol + A + H2O [RHEA:50908] PMID:30686758
  Cofactors: Fe cation
  Location: Cell membrane; Peripheral membrane protein
  Function: Catalyzes the hydroxylation of 2-nonaprenyl-3-methyl-6-methoxy-1,4-benzoquinol during ubiquinone biosynthesis.
  Evidence for the pathway: experimental (PMID:30686758)
Member: Ubiquinone biosynthesis O-methyltransferase, gene ubiG (Rru_A0742), UniProt Q2RWE9, EC 2.1.1.222, 2.1.1.64
  a 3-demethylubiquinol + S-adenosyl-L-methionine = a ubiquinol + S-adenosyl-L-homocysteine + H(+) [RHEA:44380]
  a 3-(all-trans-polyprenyl)benzene-1,2-diol + S-adenosyl-L-methionine = a 2-methoxy-6-(all-trans-polyprenyl)phenol + S-adenosyl-L-homocysteine + H(+) [RHEA:31411]
  Evidence for the pathway: by sequence model
Member: Ubiquinone hydroxylase UbiL, gene ubiL (Rru_A3707), UniProt Q2RMZ4, EC 1.14.13.-, 1.14.13.240
  a 2-(all-trans-polyprenyl)phenol + NADPH + O2 + H(+) = a 3-(all-trans-polyprenyl)benzene-1,2-diol + NADP(+) + H2O [RHEA:55892] PMID:30686758
  Cofactors: FAD
  Function: Catalyzes the hydroxylation of two positions of the aromatic ring during ubiquinone biosynthesis.
  Evidence for the pathway: experimental (PMID:30686758)

Pathway: ubiquinone biosynthesis (cofactor biosynthesis) in Rhodospirillum rubrum (strain ATCC 11170 / ATH 1.1.1 / DSM 467 / LMG 4362 / NCIMB 8255 / S1).
